Organism: Sus scrofa (Pig)

Member: N-acetylneuraminate lyase, gene NPL, UniProt Q9BEC7, EC 4.1.3.3
  aceneuramate = aldehydo-N-acetyl-D-mannosamine + pyruvate [RHEA:23296] PMID:11737202
  Location: Cytoplasm
  Function: Catalyzes the cleavage of N-acetylneuraminic acid (sialic acid) to form pyruvate and N-acetylmannosamine via a Schiff base intermediate. It prevents sialic acids from being recycled and returning to the cell surface. Involved in the N-glycolylneuraminic acid (Neu5Gc) degradation pathway.
  Evidence for the pathway: curator inference (PMID:11737202)
Member: N-acylglucosamine 2-epimerase, gene RENBP, UniProt P17560, EC 5.1.3.8
  an N-acyl-D-glucosamine <=> an N-acyl-D-mannosamine [RHEA:19033] PMID:8663114
  Regulation: Activity of the enzyme is enhanced about 20-fold in the presence of ATP.
  Evidence for the pathway: by similarity

Pathway: N-acetylneuraminate degradation (amino-sugar metabolism) in Sus scrofa (Pig).
